Organism: Rattus norvegicus (Rat)

Sub-pathway: myo-inositol from D-glucose 6-phosphate
Step 1 of 2: Inositol-3-phosphate synthase 1, gene Isyna1, UniProt Q6AYK3, EC 5.5.1.4
  D-glucose 6-phosphate = 1D-myo-inositol 3-phosphate [RHEA:10716] PMID:23504145, PMID:6773943, PMID:885873
  D-glucose 6-phosphate = 1D-myo-inositol 3-phosphate [RHEA:10716] PMID:19188364
  Cofactors: NAD(+)
  Regulation: Inhibited by 2-deoxyglucitol 6-phosphate (dgtolP) and 2-deoxy-D-glucose 6-phosphate (PubMed:6773943). Inhibited by copper, mercury, cadmium, zinc and copper ions (PubMed:6773943). Activated by potassium and ammonium ions (PubMed:6773943).
  Location: Cytoplasm
Step 2 of 2: Inositol monophosphatase 1, gene Impa1, UniProt P97697, EC 3.1.3.25, 3.1.3.94
  a myo-inositol phosphate + H2O => myo-inositol + phosphate [RHEA:24056] PMID:9462881
  1D-myo-inositol 1-phosphate + H2O => myo-inositol + phosphate [RHEA:27670] PMID:9462881
  1D-myo-inositol 2-phosphate + H2O => myo-inositol + phosphate [RHEA:44152]
  1D-myo-inositol 3-phosphate + H2O => myo-inositol + phosphate [RHEA:30739] PMID:9462881
  1D-myo-inositol 4-phosphate + H2O => myo-inositol + phosphate [RHEA:30735]
  1D-myo-inositol 5-phosphate + H2O => myo-inositol + phosphate [RHEA:44156]
  1D-myo-inositol 6-phosphate + H2O => myo-inositol + phosphate [RHEA:44160]
  scyllo-inositol 1-phosphate + H2O => scyllo-inositol + phosphate [RHEA:82131]
  alpha-D-galactose 1-phosphate + H2O => D-galactose + phosphate [RHEA:29315] PMID:9462881
  alpha-D-glucose 1-phosphate + H2O => D-glucose + phosphate [RHEA:19933]
  D-glucose 6-phosphate + H2O => D-glucose + phosphate [RHEA:16689]
  beta-D-fructose 1-phosphate + H2O => D-fructose + phosphate [RHEA:35603]
  glycerol 2-phosphate + H2O => glycerol + phosphate [RHEA:13105]
  adenosine 2'-phosphate + H2O => adenosine + phosphate [RHEA:37343]
  Cofactors: Mg(2+)
  Regulation: Activity with myo-inositol monophosphate and D-galactose 1-phosphate is inhibited by Li(+), Ca(2+) and Mn(2+), but also by Mg(2+) at concentrations above 3 mM.
  Location: Cytoplasm
Step 2 of 2: Inositol monophosphatase 2, gene Impa2, UniProt Q8CIN7, EC 3.1.3.25
  a myo-inositol phosphate + H2O = myo-inositol + phosphate [RHEA:24056]
  Cofactors: Mg(2+)
  Location: Cytoplasm

Pathway: myo-inositol biosynthesis (polyol metabolism) in Rattus norvegicus (Rat).
